Pathway figure: PARP Inhibition in Prostate Cancer With Homologous Recombination Repair Alterations
Paper: PARP Inhibition in Prostate Cancer With Homologous Recombination Repair Alterations. Alexander von Werdt, et al. JCO Precis Oncol. 2021;5:PO.21.00152. PMC8547927, F3
Text mining of the figure suggests these Homo sapiens genes: BRCA2, BRCA1, PARP1

Caption: PARPi resistance mechanisms. Multiple mechanisms of resistance against PARPi have been identified. (1) Restoration of HRR by BRCA reversion mutations which re-establish the ORF of BRCA is the most commonly observed mechanism of PARPi resistance. BRCA (BReast CAncer gene) reversion mutations restore the open reading frame of BRCA1/2 and can be identified in circulating cfDNA. (2) Rewiring of the DNA damage response network via 53BP1 loss or replication fork stabilization can cause reactivation of the HRR pathway. It has been shown that loss of 53BP1-RIF1-REV7-Shieldin signaling, which is involved in NHEJ, in BRCA1-deficient cells reactivates resection, rescues HRR activity, and thereby causes PARPi resistance. Mutations in TMEJ-specific signals are often present in BRCA-mutated, PARPi-resistant cells.53BP1 loss and a depletion of the TMEJ gene POLQ display synthetic lethality with each other and have shown to enhance sensitivity of HRR-deficient cells to PARPi. (3) Additionally, drug-specific mechanisms such as downregulation of PARP1 expression and increased parylation as well as (4) overexpression of the drug transporter and thereby insufficient accumulation of the PARPi can restore BRCA signaling. DDR, DNA damage response; HRR, homologous recombination repair; NHEJ, nonhomologous end joining; PARPi, poly (ADP-ribose) polymerase inhibition; TMEJ, theta-mediated end joining.
